3-hydroxy-4-methyl-anthranilate biosynthesis I

Organisms with evidence: Homo sapiens, Saccharomyces cerevisiae, Streptomyces anulatus, Cupriavidus metallidurans CH34, Mus musculus, Streptosporangium sibiricum
Source: MetaCyc
The source copy stores no step order; order and directions below are inferred from shared metabolites.

Reactions in order:
1. L-tryptophan + oxygen => N-Formyl-L-kynurenine (EC 1.13.11.11, 1.13.11.52; RXN-8665)
   enzyme: L-tryptophan 2,3-dioxygenase [Homo sapiens], encoded by IDO1 (P14902); cofactors: heme b
   enzyme: tryptophan 2,3-dioxygenase [Homo sapiens], encoded by TDO2 (P48775); cofactors: heme b
   enzyme: tryptophan 2,3-dioxygenase [Saccharomyces cerevisiae], encoded by BNA2 (YJR078W)
   enzyme: tryptophan 2,3-dioxygenase [Streptomyces anulatus], encoded by acmG (D6R243)
   enzyme: tryptophan 2,3-dioxygenase [Cupriavidus metallidurans], encoded by kynA; located in cytosol
2. N-Formyl-L-kynurenine + H2O => L-kynurenine + formate + H+ (EC 3.5.1.9; ARYLFORMAMIDASE-RXN)
   enzyme: kynurenine formamidase, gene not recorded (protein kynurenine formamidase I); inhibited by dithionite, sulfite, Ag+, arsenate, fluoride, Zn2+, Cu2+, Hg2+
   enzyme: kynurenine formamidase [Mus musculus], encoded by Afmid (Q8K4H1)
   enzyme: kynurenine formamidase, gene not recorded (protein kynurenine formamidase II); inhibited by sulfite, Cu2+, Zn2+, Hg2+, Ag+, fluoride, dithionite, arsenate
   enzyme: kynurenine formamidase [Streptomyces anulatus], encoded by acmF (D6R242)
   enzyme: arylformamidase [Saccharomyces cerevisiae], encoded by BNA3 (YJL060W)
   enzyme: kynurenine formamidase, gene not recorded; inhibited by EDTA
   enzyme: arylformamidase [Cupriavidus metallidurans], encoded by kynB; located in cytosol
3. L-kynurenine + oxygen + NADPH + H+ => 3-hydroxy-L-kynurenine + H2O + NADP+ (EC 1.14.13.9; KYNURENINE-3-MONOOXYGENASE-RXN)
   enzyme: kynurenine 3-monooxygenase [Streptosporangium sibiricum], encoded by sibC (C0LTL7)
   enzyme: kynurenine 3-monooxygenase [Saccharomyces cerevisiae], encoded by BNA4 (YBL098W); located in mitochondrial outer membrane
   enzyme: kynurenine 3-monooxygenase [Homo sapiens], encoded by KMO (O15229); cofactors: FAD; inhibited by (3-nitrobenzoyl)alanine, chloride, pyridoxal 5'-phosphate (noncompetitive); located in mitochondrial outer membrane
4. 3-hydroxy-L-kynurenine => 3-hydroxy-D-kynurenine (RXN-17072)
   no enzyme is linked to this step in the database
5. S-adenosyl-L-methionine + 3-hydroxy-D-kynurenine => S-adenosyl-L-homocysteine + 3-hydroxy-4-methyl-D-kynurenine + H+ (EC 2.1.1.M8; RXN-17068)
   enzyme: 3-hydroxy-D-kynurenine methyltransferase [Streptomyces anulatus], encoded by acmL (D6R232), acmI (D6R245)
   enzyme: 3-hydroxy-D-kynurenine methyltransferase [Streptosporangium sibiricum], encoded by sibL (C0LTM6)
6. 3-hydroxy-4-methyl-D-kynurenine + H2O => 3-hydroxy-4-methylanthranilate + L-alanine + H+ (EC 3.7.1.-; RXN-17069)
   enzyme: 3-hydroxy-4-methyl-D-kynurenine hydrolase [Streptomyces anulatus], encoded by acmH (D6R244), acmK (D6R233); cofactors: pyridoxal 5'-phosphate

Genes (17): IDO1, TDO2, BNA2, acmG, kynA, Afmid, acmF, BNA3, kynB, sibC, BNA4, KMO, acmL, acmI, sibL, acmH, acmK

Identifier: PWY-7717
Synonyms: 3-hydroxy-4-methyl-anthranilate biosynthesis I,3-hydroxy-4-methyl-anthranilic acid biosynthesis I
Pathway class: 3-hydroxy-4-methyl-anthranilate biosynthesis
Expected taxonomic range: Streptomycineae
